Pathway figure: GABA/Beta-glucan supplements on melatonin and serotonin content extracted from natural resources
Paper: Effects of GABA/β-glucan supplements on melatonin and serotonin content extracted from natural resources. Sayan Deb Dutta, et al. PLoS One. 2021;16(3):e0247890. PMC7935273, F8
Candidate Homo sapiens genes, from OCR of the figure and alias matching: KLF11, FOXO1, SP1
Candidate Mus musculus genes, from OCR of the figure and alias matching: Klf11, Maoa, Foxo1, Sp1

Caption: In CNS, 5-HT is synthesized from tryptophan via 5-HTP by serotonergic neurons. 5-HT is transported inside the cell by 5-HTT receptors. An elevated level of 5-HT positively triggers the gene expression of MAO-A transcription factors. Exogenous GABA is recognized by GABAergic receptors located in the cell membrane of neurons and promotes the binding of cytoplasmic transcription factors (KLF11 and R1) at the operator region of the MAO-A gene. GABA and 5-HT together trigger the early synthesis of MAO-A transcription factors via a positive feedback loop, resulting in the synthesis of MAO-A protein. 5-HT is then catabolized into 5-HIAA by MAO-A, and stored either in the vesicles or transported back to the peripheral blood by 5-HT1B/1D transporters. CNS: Central nervous system; 5-HT: 5-hydroxytryptamine; 5-HTTP: 5-hydroxytryptophan; 5-HTT: 5-hydroxytryptamine transporter; MAO-A: Monoamine oxidase-A; GABA: γ-aminobutyric acid; KLF11: Kruppel-like factor 11; R1: Repressor transcription factor of MAO-A; FOXO1: Forkhead box protein O1; 5-HIAA: 5-hydroxy indole acetic acid; 5-HT1B/1D: 5-hydroxytryptamine transporter 1B/1D; Ub: Ubiquitin.
